Pentetic Acid
Mus musculus, Comparative Toxicogenomics Database, MeSH D004369

Pentetic Acid results in increased expression of mRNA:
- Slc39a10 (PMID 21738690)

Pentetic Acid results in increased expression of protein:
- Slc39a10 (PMID 21738690)
